IGHV1OR15-6 (Homo sapiens): relations recorded in Comparative Toxicogenomics Database

IGHV1OR15-6 is affected by benzo[a]pyrene [PMID 32234424].